Lipoprotein biosynthesis (signal peptide cleavage) in Burkholderia cenocepacia (strain HI2424)

Class: Protein modification

Member: Lipoprotein signal peptidase, gene lspA (Bcen2424_2513), UniProt A0K9T6, EC 3.4.23.36
  Release of signal peptides from bacterial membrane prolipoproteins. Hydrolyzes -Xaa-Yaa-Zaa-|-(S,diacylglyceryl)Cys-, in which Xaa is hydrophobic (preferably Leu), and Yaa (Ala or Ser) and Zaa (Gly or Ala) have small, neutral side chains.
  Location: Cell inner membrane; Multi-pass membrane protein
  Evidence for the pathway: by sequence model
